EC 5.3.3.12: L-dopachrome isomerase

Other names: DCF; DCT; dopachrome conversion factor; dopachrome Delta(7),Delta(2)-isomerase; dopachrome Delta-isomerase; dopachrome isomerase; dopachrome keto-enol isomerase; dopachrome oxidoreductase; dopachrome rearranging enzyme; dopachrome tautomerase; L-dopachrome-methyl ester tautomerase; TRP; tyrosinase-related protein 2
Class: Isomerases (EC 5.-.-.-) > Intramolecular oxidoreductases (EC 5.3.-.-) > Transposing C=C bonds (EC 5.3.3.-)
Reaction catalysed:
- L-dopachrome = 5,6-dihydroxyindole-2-carboxylate
Rhea reactions: L-dopachrome = 5,6-dihydroxyindole-2-carboxylate (RHEA:13041)
Comments:
- Stereospecific for L-dopachrome (5,6-dioxo-2,3-5,6-tetrahydroindole-2-carboxylate).
- Dopachrome methyl ester is a substrate, but dopaminochrome (2,3-dihydroxyindolyl-5,6-quinone) is not (see also EC 4.1.1.84).
Cofactors recorded on its proteins: Zn(2+) (5)
Pathways recorded on its proteins:
- Pigment biosynthesis; melanin biosynthesis (7)

Swiss-Prot proteins (25 in 19 organisms):
- Bos taurus (Bovine): MIF (P80177), DCT (Q95119)
- Brugia malayi (Filarial nematode worm): Bm1_28435 (P91850)
- Drosophila melanogaster (Fruit fly): yellow-f2 (Q9VG08), yellow-f (Q9VG09)
- Gallus gallus (Chicken): MIF (Q02960), DCT (O93505)
- Homo sapiens (Human): MIF (P14174), DCT (P40126)
- Macaca fascicularis (Crab-eating macaque) (Cynomolgus monkey): MIF (Q4R549)
- Macaca mulatta (Rhesus macaque): MIF (Q6DN04)
- Meriones unguiculatus (Mongolian jird) (Gerbillus unguiculatus): MIF (O55052)
- Mus musculus (Mouse): Mif (P34884), Dct (P29812)
- Onchocerca volvulus: mif1 (Q963F7)
- Ovis aries (Sheep): MIF (Q1ZZU7)
- Rattus norvegicus (Rat): Mif (P30904)
- Sus scrofa (Pig): MIF (P80928), DCT (Q4R1H1)
- Trichinella spiralis (Trichina worm): P81529
- Trichuris muris (Mouse whipworm): P81530
- Trichuris trichiura (Whipworm) (Trichocephalus trichiurus): P81748
- Wuchereria bancrofti: MIF (O44786)
- Xenopus laevis (African clawed frog): mif (Q76BK2)
- Xenopus tropicalis (Western clawed frog) (Silurana tropicalis): mif (A9JSE7)
